MNXR187558: reaction in the MetaNetX namespace

Reaction: NADH + H(+) + Trans-Delta2-meromycolyl-ACP = Meromycolyl-ACP + NAD(+)
Mass and charge balanced.

The same reaction in each source database:
- ModelSEED rxn47635: NAD + Meromycolyl-ACP = NADH + H+ + Trans-Delta2-meromycolyl-ACP
